Defective Base Excision Repair Associated with MUTYH

Organism: Homo sapiens
Source: Reactome R-HSA-9605310

Parent pathway: Diseases of Base Excision Repair
Contains the pathways:
- Defective MUTYH substrate processing
- Defective MUTYH substrate binding

MUTYH gene is located on chromosome 1 and encodes a DNA glycosylase involved in base excision repair (BER). MUTYH (MYH) functions as an adenine DNA glycosylase and removes adenines and 2-hydroxyadenines on the newly synthesized DNA strand mispaired with guanines or 8-oxoguanines. 8-oxogunanines are produced by oxidation of guanines in DNA or by incorporation of 8-oxodGTP from the nucleotide pool into the newly synthesized DNA strand. Germline mutations in MUTYH cause the MUTYH-associated polyposis (MAP), a syndrome that resembles the familial adenomatous polyposis (FAP) syndrome, caused by mutations in the APC tumor suppressor gene. MAP is also known as the familial adenomatous polyposis 2 (FAP2) (OMIM:608456). MAP-affected individuals are predisposed to development of multiple colorectal adenomas and colorectal cancer. MAP is largely inherited in an autosomally recessive manner, with both MUTYH alleles affected. The predisposition of heterozygous MUTYH mutation carriers to MAP has not been completely ruled out (Fleischmann et al. 2004).
MUTYH is most frequently affected by missense mutations in MAP patients, with two major mutations, Y165C and G382D, reported in about 80% of MAP patients of European origin. In Japanese patients, the most frequently reported mutation was Q324H (Yanaru-Fujisawa et al. 2008). Residues Y165C and G382D in the abundant MUTYH isoform MUTYH alpha-3 (MUTYH-3), used in the majority of functional studies, correspond to Y176C and G393D, respectively, in the canonical UniProt isoform (MUTYH alpha-1) and to Y179C and G396, respectively, in the longest NCBI isoform, which is used as a reference isoform in the database InSiGHT (International Society for Gastrointestinal Hereditary Tumours Database). However, both the canonical UniProt and NCBI MUTYH isoforms are expressed at very low levels or not at all (Plotz et al. 2012). In addition to the isoform MUTYH alpha-3, the other two abundant MUTYH isoforms are MUTYH beta-3 and MUTYH gamma-3 (Plotz et al. 2012), which differ from MUTYH alpha-3 in the first exon used. Exons 1-alpha and 1-beta contain sequences that resemble a mitochondrial targeting signal (MTS). It was reported that MUTYH alpha-3 and MUTYH beta-3 predominantly localize to mitochondria, while MUTYH gamma-3 predominantly localizes to the nucleus (Takao et al. 1999). However, a nuclear localization signal is located at the C-terminus of all MUTYH isoforms and other studies suggested that all isoforms can localize to the nucleus and only a small fraction of MUTYH is targeted to the mitochondria (Ohtsubo et al. 2000, Ichinoe et al. 2004). A small number of functional studies of MUTYH mutants uses the MUTYH isoform gama-3 (Goto et al. 2010, Shinmura et al. 2012). Nuclear localization of MUTYH may be affected by a splicing site variant (Tao et al. 2004).
MAP, compared with APC-associated FAP, is characterized by a later age of onset and a smaller number and size of polyps. Germline MUTYH mutations are associated with an increased incidence of duodenal polyps, gastric cancer, melanoma, breast cancer, dental and dermoid cysts, and osteomas. MUTYH mutations are rarely reported in the sporadic colorectal cancer. Tumors that develop in MAP patients are characterized with an excess of G:C -> T:A transversions in tumor suppressor genes, such as APC, and oncogenes, such as KRAS, which is a consequence of MUTYH functional impairment.
A single nucleotide polymorphism (SNP) at the splice donor site was reported to affect translation efficiency of MUTYH transcript, but its relevance for cancer predisposition has not been clarified (Yamaguchi et al. 2002). Catalytic activity of MUTYH and its mutants may be affected by posttranslational modifications (Parker et al. 2003, Kundu et al. 2010). Some MUTYH mutations reported in colorectal cancer do not affect MUTYH catalytic activity but disrupt the interaction of MUTYH with other proteins involved in DNA repair (Tominaga et al. 2004, Turco et al. 2013).
For review, please refer to Chow et al. 2004, Nielsen et al. 2011, Venesio et al. 2012, Mazzei et al. 2013.
References, PMID: 23507534, 15199168, 23322991, 15465463, 22473953, 10471731, 15180946, 20663686, 22876359, 23460202, 14991577, 20724227, 12966098, 20848659, 12056405, 10684930

Participating genes (sub-pathways included) (1): MUTYH